Reaction: (13Z)-docosenoyl-CoA (MNXM1103851) + acetyl-CoA (MNXM1104266) = 3-oxo-(15Z)-tetracosenoyl-CoA (MNXM145943) + CoA (MNXM727276)
Mass and charge balanced.
Compounds:
- (13Z)-docosenoyl-CoA (MNXM1103851; chebi:74068), C43H72N7O17P3S, charge -4, SMILES CCCCCCCC/C=C\CCCCCCCCCCCC(=O)SCCNC(=O)CCNC(=O)[C@H](O)C(C)(C)COP(=O)([O-])OP(=O)([O-])OC[C@H]1O[C@@H](N2C=NC3=C2N=CN=C3N)[C@H](O)[C@@H]1OP(=O)([O-])[O-]
- acetyl-CoA (MNXM1104266; chebi:57288), C23H34N7O17P3S, charge -4, SMILES CC(=O)SCCNC(=O)CCNC(=O)[C@H](O)C(C)(C)COP(=O)([O-])OP(=O)([O-])OC[C@H]1O[C@@H](N2C=NC3=C2N=CN=C3N)[C@H](O)[C@@H]1OP(=O)([O-])[O-]
- 3-oxo-(15Z)-tetracosenoyl-CoA (MNXM145943; chebi:74071), C45H74N7O18P3S, charge -4, SMILES CCCCCCCC/C=C\CCCCCCCCCCCC(=O)CC(=O)SCCNC(=O)CCNC(=O)[C@H](O)C(C)(C)COP(=O)([O-])OP(=O)([O-])OC[C@H]1O[C@@H](N2C=NC3=C2N=CN=C3N)[C@H](O)[C@@H]1OP(=O)([O-])[O-]
- CoA (MNXM727276; chebi:57287), C21H32N7O16P3S, charge -4, SMILES CC(C)(COP(=O)([O-])OP(=O)([O-])OC[C@H]1O[C@@H](N2C=NC3=C2N=CN=C3N)[C@H](O)[C@@H]1OP(=O)([O-])[O-])[C@@H](O)C(=O)NCCC(=O)NCCS

The same reaction in each source database:
- BiGG: Acetyl-CoA + Cis-13-docosenoyl-CoA = Coenzyme A + 3-oxo-cis-15-tetracosaenoyl-CoA
- VMH: Coenzyme A + 3-oxo-cis-15-tetracosaenoyl-CoA => Acetyl-CoA + cis-13-docosenoyl-CoA

Names: Acetyl Coenzyme A C-Acyltransferase

Source identifiers: BiGG HMR_3333, VMH HMR_3333
MetaNetX MNXR158676
